A drug

Efficacy
- Laxative

The drug described above: Casanthranol (JAN/USP)
KEGG drug D03417

Classification
- Classification of Japanese OTC drugs > Agents for digestive organs > 17 Cathartics
- Risk category of Japanese OTC drugs > Designated second-class OTC drugs > Inorganic and organic chemicals > Casanthranol
- Risk category of Japanese OTC drugs > Second-class OTC drugs > Inorganic and organic chemicals > Casanthranol

Comment
- Product (mixture): D04406<JP>

Cross-references
- CAS: 8024-48-4
- PubChem: 17397557
- NIKKAJI: J2.317.253D
